NR5A2 (nuclear receptor subfamily 5, group A, member 2)
Signalling relations curated in SPIKE. Organism: Homo sapiens.

Upstream: FOXL2 activates (+) NR5A2 by transcription regulation [Batista 2007, PMID 17360647]
Interacts with: UBE2I [PMID 17036045]; EDF1 (Y2H) [PMID 17145710]